Organism: Homo sapiens

Ligands in cell-cell communication lists:
1. IL18 (Interleukin-18): listed by CellChatDB (via LIANA), CellChatDB v2, CellPhoneDB v5, Cellinker (via LIANA), ICELLNET (via LIANA), ICELLNET v2, LIANA consensus, OmniPath ligrecextra; IL1 signalling; secreted signaling; KEGG: hsa04060; Signaling by Interleukin; ligand-receptor; Cytokine: IL1 family; PMID 20959797, 24332029, 9792649, 14528293, 9325300
2. IL37 (Interleukin-37): listed by CellChatDB (via LIANA), CellChatDB v2, LIANA consensus, OmniPath ligrecextra; IL1 signalling; secreted signaling; KEGG: hsa04060

Receptor: IL18R1+IL18RAP